Smarcc1 (SWI/SNF related BAF chromatin remodeling complex subunit C1)
Mus musculus, TRRUST v2

Content: regulatory links found by sentence-based text mining and checked by hand

Repressed targets (1):
- Nanog (Nanog homeobox): PMID 19785031

Targets, direction not stated (1):
- Psat1 (phosphoserine aminotransferase 1): PMID 15923603
